oleoylethanolamide
Mus musculus, Comparative Toxicogenomics Database, MeSH C488250

Oleoylethanolamide results in increased secretion of protein:
- Gcg (PMID 23341498)

Interactions in context:
- GNAT3 protein promotes the reaction [oleoylethanolamide results in increased secretion of GCG protein] (PMID 23341498)

Effects on cell and tissue processes:
- [Docosahexaenoic Acids affects endocannabinoid signaling pathway] which results in decreased abundance of oleoylethanolamide, in Plasma (PMID 26219414)
- [cyclopamine affects N-acylethanolamine metabolic process] which results in increased abundance of oleoylethanolamide, in Neural Stem Cells (PMID 33168583)
- [lipopolysaccharide, Escherichia coli O111 B4 affects N-acylethanolamine metabolic process] which results in increased abundance of oleoylethanolamide, in Lung (PMID 33900070)
- [cyclopamine results in increased neuron differentiation] which results in increased abundance of oleoylethanolamide, in Neural Stem Cells (PMID 33168583)
